MNXR118443: sterol 14alpha-demethylase

Reaction: a 14alpha-methyl steroid (MNXM114609) + 3 a reduced flavin (MNXM728238) + 3 O2 (MNXM735438) = a Delta(14) steroid (MNXM114633) + formate (MNXM39) + 3 an oxidized flavin (MNXM729100) + 4 H2O (WATER)
Not balanced or not checked.
Compounds:
- a 14alpha-methyl steroid (MNXM114609; chebi:138029), C20H33*, charge 0, SMILES [*]C1CC[C@@]2(C)C3CCC4CCCCC4(C)C3CCC12C
- a reduced flavin (MNXM728238; chebi:62787), C12H11N4O2*, charge 0, SMILES [*]N1C2=CC(C)=C(C)C=C2NC2=C1NC(=O)NC2=O
- O2 (MNXM735438; chebi:15379), O2, charge 0, SMILES O=O
- a Delta(14) steroid (MNXM114633; chebi:138031), C19H29*, charge 0, SMILES [*]C1CC=C2C3CCC4CCCCC4(C)C3CCC21C
- formate (MNXM39; chebi:15740), CHO2, charge -1, SMILES [H]C(=O)[O-]
- an oxidized flavin (MNXM729100; chebi:60531), C12H8N4O2*, charge -1, SMILES [*]N1C2=CC(C)=C(C)C=C2N=C2C(=O)[N-]C(=O)N=C21
- H2O (WATER; mnx:WATER), H2O, charge 0, SMILES [H]O[H]
EC numbers: 1.14.14.154 (sterol 14alpha-demethylase)

The same reaction in each source database:
- MetaCyc RXN-13961: a 14alpha-methylsteroid + 3 dioxygen + 3 a reduced [NADPH-hemoprotein reductase] => a Delta14steroid + formate + 4 H2O + 3 an oxidized [NADPH-hemoprotein reductase] + H+
